S-adenosyl-L-methionine biosynthesis in Picosynechococcus sp. (strain ATCC 27264 / PCC 7002 / PR-6) (Agmenellum quadruplicatum)

Class: Amino-acid biosynthesis

Sub-pathway: S-adenosyl-L-methionine from L-methionine
Step 1 of 1: S-adenosylmethionine synthase, gene metK (SYNPCC7002_A1714), UniProt B1XPB0, EC 2.5.1.6
  L-methionine + ATP + H2O = S-adenosyl-L-methionine + phosphate + diphosphate [RHEA:21080]
  Cofactors: Mg(2+), K(+)
  Location: Cytoplasm
  Function: Catalyzes the formation of S-adenosylmethionine (AdoMet) from methionine and ATP. The overall synthetic reaction is composed of two sequential steps, AdoMet formation and the subsequent tripolyphosphate hydrolysis which occurs prior to release of AdoMet from the enzyme.
  Evidence for the pathway: by sequence model
